Organism: Mus musculus
Source: miRTarBase
Content: experimentally tested microRNA to target interactions; genes are those of the organism named

Weak evidence from HITS-CLIP聽, PMID 24038734 (1):
Tnfrsf10b

microRNA: hsa-miR-593-5p
